MNXR163350: Propanoyl Coenzyme A:Acetyl Coenzyme A C-Acyltransferase Bile Acid Biosynthesis

Reaction: chenodeoxycholoyl-CoA (MNXM1103837) + propanoyl-CoA (MNXM1364266) = (25R)-3alpha,7alpha-dihydroxy-5beta-cholestan-26-oyl-CoA (MNXM1104095) + CoA (MNXM727276) + H2O (WATER)
Not balanced or not checked.
EC numbers: 2.3.1.16 (acetyl-CoA C-acyltransferase)

The same reaction in each source database:
- BiGG r0698 (Propanoyl Coenzyme A:Acetyl Coenzyme A C-Acyltransferase Bile Acid Biosynthesis): Coenzyme A + H2O H2O + 3alpha,7alpha-Dihydroxy-5beta-cholestanoyl-CoA = 4 H+ + Chenodeoxycholoyl coenzyme a + Propanoyl-CoA
- ModelSEED rxn32881 (Propanoyl-CoA:acetyl-CoA C-acyltransferase; rxn814_c): 4 H+ + Propionyl-CoA + Chenodeoxycholoyl-CoA = H2O + CoA + 3alpha,7alpha-Dihydroxy-5beta-cholestanoyl-CoA
- VMH r0698: 4 h + chenodeoxycholoyl coenzyme a + Propanoyl-CoA => Coenzyme A + Water + 3alpha,7alpha-Dihydroxy-5beta-cholestanoyl-CoA
